NAD(+) biosynthesis in Vibrio cholerae serotype O1 (strain ATCC 39315 / El Tor Inaba N16961)

Class: Cofactor biosynthesis

Sub-pathway: NAD(+) from deamido-NAD(+) (ammonia route)
Step 1 of 1: NH(3)-dependent NAD(+) synthetase, gene nadE (VC_A0207), UniProt Q9KMW1, EC 6.3.1.5
  deamido-NAD(+) + NH4(+) + ATP = AMP + diphosphate + NAD(+) + H(+) [RHEA:21188]
  Function: Catalyzes the ATP-dependent amidation of deamido-NAD to form NAD. Uses ammonia as a nitrogen source.
  Evidence for the pathway: by sequence model

Sub-pathway: iminoaspartate from L-aspartate (oxidase route)
Step 1 of 1: L-aspartate oxidase, gene nadB (VC_2469), UniProt Q9KPA4, EC 1.4.3.16
  L-aspartate + O2 => iminosuccinate + H2O2 [RHEA:25876]
  Cofactors: FAD
  Location: Cytoplasm
  Evidence for the pathway: by similarity

Sub-pathway: nicotinate D-ribonucleotide from nicotinate
Step 1 of 1: Nicotinate phosphoribosyltransferase, gene pncB (VC_A0098), UniProt Q9KN67, EC 6.3.4.21
  5-phospho-alpha-D-ribose 1-diphosphate + nicotinate + ATP + H2O = nicotinate beta-D-ribonucleotide + ADP + phosphate + diphosphate [RHEA:36163]
  Function: Catalyzes the synthesis of beta-nicotinate D-ribonucleotide from nicotinate and 5-phospho-D-ribose 1-phosphate at the expense of ATP.
  Evidence for the pathway: by sequence model

Sub-pathway: quinolinate from iminoaspartate
Step 1 of 1: Quinolinate synthase, gene nadA (VC_1833), UniProt Q9KR14, EC 2.5.1.72
  iminosuccinate + dihydroxyacetone phosphate => quinolinate + phosphate + 2 H2O + H(+) [RHEA:25888]
  Cofactors: [4Fe-4S] cluster
  Location: Cytoplasm
  Function: Catalyzes the condensation of iminoaspartate with dihydroxyacetone phosphate to form quinolinate.
  Evidence for the pathway: by sequence model
